TTP (cpd40153) in ModelSEED biochemistry

formula C10H13N2O15P3, charge -4; SMILES Cc1cn([C@@H]2O[C@H](COP(=O)([O-])OP(=O)([O-])OP(=O)([O-])[O-])[C@@H](O)[C@H]2O)c(=O)[nH]c1=O; InChIKey RZCIEJXAILMSQK-JXOAFFINSA-J

Synonyms: 5-methyluridine 5'-triphosphate; 5-methyluridine 5'-triphosphate(3-); TTP tetraanion; ribothymidine 5'-triphosphate anion

ChEBI 63527

Consumed in:
- H2O + TTP => PPi + H+ + 5-methyl-UMP (rxn54539)
- H2O + TTP => Phosphate + H+ + TDP (rxn55897)